Pathway figure: Central carbon metabolism pathways in E
Paper: Consequences of phosphoenolpyruvate:sugar phosphotranferase system and pyruvate kinase isozymes inactivation in central carbon metabolism flux distribution in Escherichia coli. Eugenio Meza, et al. Microb Cell Fact. 2012;11:127-127. PMC3521201, Figure 1
Text mining of the figure suggests these Homo sapiens genes: GALP, HPR, CIT

Caption: Central carbon metabolism pathways in E. coli. The Embden-Meyerhof-Parnas (EMP), pentose phosphate pathway (PPP) and tricarboxylic acid cycle (TCA) in E. coli during growth in glucose. In the figure PTS (in blue), the non PTS glucose uptake system (in purple), PEP node (green) and AAA (yellow) enzymes are depicted. The allosteric effects that PEP has in EMP and acetate biosynthesis are in orange line for inhibition and blue arrow for activation.
